FLRT3
Organism: Homo sapiens

Complexes listed under this subunit:
1. FLRT3 x4 [PDB; PDB:5cmp]
2. TENM2_FLRT3_complex: TENM2, FLRT3 [CellChatDB, CellPhoneDB]
3. TENM3_FLRT3_complex: FLRT3, TENM3 [CellChatDB, CellPhoneDB]
4. TENM4_FLRT3_complex: TENM4, FLRT3 [CellChatDB, CellPhoneDB]
5. FLRT3-LPHN3-UNC5B complex: UNC5B, ADGRL3, FLRT3 [CORUM; PMID 26235030]
6. FLRT3-LPHN3-UNC5D complex: UNC5D, ADGRL3, FLRT3 [CORUM; PMID 26235030]
7. FLRT3-LPHN3 complex: ADGRL3 x4, FLRT3 x4 [CORUM, PDB; PMID 26235030; PDB:5cmn]